GTF2H5: pathway-derived functional interactions
Reactome functional interaction network. Organism: Homo sapiens.

GTF2H5 acts on [catalysis, same complex, shared input] GTF2A1, GTF2A2, GTF2B, GTF2E1, GTF2E2, RPS27A, TAF1, TAF10, TAF11, TAF12, TAF13, TAF15, TAF1L, TAF2, TAF3, TAF4, TAF4B, TAF5, TAF6, TAF7, TAF9, TAF9B, TBP, UBA52, UBB, UBC.
GTF2H5 acts on and is acted on by [catalysis, same complex, shared input] CCNH, CDK7, ERCC2, ERCC3, GTF2F1, GTF2F2, GTF2H1, GTF2H2, GTF2H3, GTF2H4, MNAT1, POLR2A, POLR2B, POLR2C, POLR2D, POLR2E, POLR2F, POLR2G, POLR2H, POLR2I, POLR2J, POLR2K, POLR2L.
GTF2H5 is acted on by [activation, same complex, shared input] ELL.
GTF2H5 is acted on by [activation] CBX3, H3-3A, H3C1, H3C15, H4C1.
GTF2H5 is acted on by [catalysis, same complex, shared input] CTDP1.
GTF2H5 is acted on by [catalysis] LIG1, LIG3, RNF111, XRCC1.
GTF2H5 is functionally linked, without direction, to [same complex, shared input] AFF4, AQR, CAVIN1, CCNK, CCNT1, CCNT2, CDC73, CDK12, CDK9, CETN2, CHD1L, CTR9, CUL4A, CUL4B, DDB1, DDB2, EAF1, EAF2, ELOA, ELOA2, ELOB, ELOC, ERCC1, ERCC4, ERCC5, ERCC6, ERCC8, ISY1, IWS1, LEO1, MLLT1, MLLT3, NELFA, NELFB, NELFCD, NELFE, PAF1, PARP1, PCNA, POLD1, POLD2, POLD3, POLD4, POLK, POLR1A, POLR1B, POLR1C, POLR1D, POLR1E, POLR1F, POLR1G, POLR1H, PPIE, PRPF19, RAD23B, RBX1, RFC1, RFC2, RFC3, RFC4, RFC5, RNGTT, RNMT, RPA1, RPA2, RPA3, RRN3, RTF1, SKIC8, SSRP1, SUPT16H, SUPT4H1, SUPT5H, SUPT6H, TAF1A, TAF1B, TAF1C, TAF1D, TCEA1, TTF1, UBTF, USP7, UVSSA, XAB2, XPA, XPC, ZNF830.
GTF2H5 is functionally linked, without direction, to [same complex] SUMO1, SUMO2, SUMO3.
GTF2H5 is functionally linked, without direction, to [shared input] COPS2, COPS3, COPS4, COPS5, COPS6, COPS7A, COPS7B, COPS8, GPS1, NCBP1, NCBP2, UBE2N, UBE2V2.